Ortholog: small nucleolar RNA SNORD34
KEGG ortholog K14888
Symbol: SNORD34, U34, SNR62

Genes in model organisms:
  Homo sapiens (human): SNORD34
  Mus musculus (house mouse): Snord34
  Drosophila melanogaster (fruit fly): Dmel_CR34679, Dmel_CR34680
  Saccharomyces cerevisiae (budding yeast): SNR62
  Arabidopsis thaliana (thale cress): AT2G20722, AT2G20723, AT3G13277
  Rattus norvegicus (rat): 120100340
